EC 3.5.2.2, dihydropyrimidinase (SABIO-RK enzyme)
Other names: 5,6-dihydropyrimidine amidohydrolase; hydantoinase; hydropyrimidine hydrase; hydantoin peptidase; pyrimidine hydrase; D-hydantoinase
Class: Hydrolases > Acting on carbon-nitrogen bonds, other than peptide bonds > In cyclic amides

Reactions measured:
- H2O + 5,6-Dihydrouracil <-> N-Carbamoyl-beta-alanine
- H2O + 5,6-Dihydrothymine <-> 3-Ureidoisobutyrate
- H2O + 6-Methyldihydrouracil <-> 3-Ureidobutanoic acid
- H2O + Hydantoin <-> Hydantoic acid
- H2O + Phthalimide <-> Phthalamic acid
- H2O + 5-Propylhydantoin <-> N-Carbamoylnorvaline
- Myricetin + Dihydropyrimidinase <-> Enzyme-inhibitor complex
- (+)-Dihydromyricetin + Dihydropyrimidinase <-> Enzyme-inhibitor complex